Hippo on the move
Hippo on the move. Yulia Artemenko, et al. Cell Cycle. 2013 Feb 15;12(4):535-536. PMC3594247

Figure 1. A schematic of MST1/2 and KrsB signaling in mammalian and D. discoideum cells. (A) Canonical pathway regulating growth. Activated MST1/2 kinase interacts with Sav1 to phosphorylate Mob1 and LATS1/2 kinase, which work together to phosphorylate a transcriptional coactivator YAP, leading to its retention in the cytoplasm. Unphosphorylated YAP translocates to the nucleus, where, together with TEAD, it drives transcription of various genes important for cell proliferation and survival. For simplicity the schematic does not include upstream regulators of MST1/2. (B) Emerging pathways regulating cell morphology in T-lymphocytes and D. discoideum. In T-lymphocytes T cell receptor (TCR) ligation or stimulation with chemokines leads to MST1 activation downstream of Rap1 and its binding partner RAPL. Active MST1 promotes cell polarization, substrate adhesion and migration in part by inducing LFA-1 clustering. Whether MST1 functions independently of transcription in T cells is unclear. In Dictyostelium stimulation with a chemoattractant cAMP triggers transient activation of KrsB in a G-protein-dependent and PI3K- and TORC2-independent manner. In contrast to T cells, active KrsB negatively regulates cell substrate adhesion in part due to changes in the cytoskeleton. Solid lines with arrows and blunted ends refer to positive and inhibitory actions, respectively. Dotted arrows indicate less well-characterized pathways.

Possible Homo sapiens genes, matched automatically to the figure's text: SAV1, MST1, LATS1, LATS2
